Organism: Homo sapiens

Regulation collected from pathway and interaction resources:
- AR (Androgen receptor) regulates transcription of [this gene product] [HTRIdb; PMID 20610535]
- FOXP3 (Forkhead box protein P3) regulates transcription of [this gene product] [HTRIdb; PMID 20554955]
- Transcription factors without a cited paper, each regulates transcription of [this gene product]: STAT1 [KEGG, PAZAR, DoRothEA confidence A]

Intercellular roles and location: intracellular

Target: ZNF860
Identifier: A6NHJ4
Protein name: Zinc finger protein 860